Candidate Homo sapiens genes, from OCR of the figure and alias matching: NRP1, ACE2, TMPRSS2, TLR1, TLR6, IRF5
Candidate Mus musculus genes, from OCR of the figure and alias matching: Nrp1, Ace2, Tmprss2, Tlr1, Tlr6, Irf5

Caption: The SARS‐CoV‐2‐Spike protein mediates signaling transduction pathways. The diagram shows SARS‐CoV‐2‐Spike glycoprotein (S) interacts with several host cell receptor proteins mainly with ACE2 by its RBD region. TMPRSS2 initiates the activation of S protein for viral–host cell membrane fusion and subsequent internalization of viral particles inside the cell. SARS‐CoV‐2‐S and ACE2 interaction elicit NF‐κB signaling to regulate different cellular functions. S protein also shows the interaction with cytokine receptors (TLR‐1, 4, 6), glucose‐regulated protein (GRP78), mineralocorticoid receptor (MR), and important growth factor receptor‐neuropilin‐1 (NRP1). Apart from these, SARS‐CoV‐2‐Spike glycoprotein was shown to interact with dendritic cell‐specific intercellular adhesion molecule‐3‐grabbing non‐integrin (DC‐SIGN) for regulating different immunological functions in the host cell.
Paper: Comprehensive role of SARS‐CoV‐2 spike glycoprotein in regulating host signaling pathway. Shuvomoy Banerjee, et al. J Med Virol. 2022 Sep;94(9):4071-4087. PMC9348444, F4
Pathway figure: Comprehensive role of SARS‐CoV‐2 spike glycoprotein in regulating host signaling pathway
